Organism: Homo sapiens
Source: HPA subcellular, main location

Members (11):
- ATP6V1H, BPIFB4, CCDC121, CCDC190, FABP2, IQCG, KCNN1, LRCH1, NAA60, PAWR, PPP1R12A

Category: Actin filaments;Cytosol